ZKSCAN3 (Homo sapiens): relations recorded in Comparative Toxicogenomics Database
Gene-to-gene relations here were derived automatically, often by joining two papers through a shared chemical. They need not mean that one gene acts on the other.

ZKSCAN3 has its expression controlled by NOG [PMID 27188386].
ZKSCAN3 is affected by S-(1,2-dichlorovinyl)-L-cysteine [PMID 35811015]; acrylamide [PMID 32763439]; aflatoxin B1 [PMID 27153756]; bisphenol A [PMID 31601247]; copper(II) sulfate [PMID 19549813]; cyclosporin A [PMID 25562108]; dorsomorphin [PMID 27188386]; fulvestrant [PMID 31601247]; lipopolysaccharide [PMID 35811015]; methotrexate [PMID 24449571]; nickel atom [PMID 24768652]; temozolomide [PMID 31758290]; trichostatin A [PMID 24935251]; valproic acid [PMID 23179753, 24383497, 25979313, 26272509, 27188386, 28001369]; vanadyl sulfate [PMID 16330358].